flagellar hook-associated protein 1 FlgK (flgK, PA1086)

Organism: Pseudomonas aeruginosa PAO1
Location: Outer Membrane Vesicle
General function: bacterial-type flagellum assembly
Specific function: structural molecule activity

Gene Ontology:
Component: bacterial-type flagellum hook
Function: structural molecule activity
Process: bacterial-type flagellum assembly